Category: Cytokinetic bridge;Mitotic spindle
Organism: Homo sapiens
Source: HPA subcellular, additional location

Members (12):
1. CDC6, CDC7, CENPE, CFAP99, CRYBB3, GPRIN2, GPX2, OTUD7B, PYCR3, SH3GL2, TPX2, TRIM46